Drosha complex
Organism: Mus musculus
Source: CORUM 5.0

Subunits:
- Ddx17
- Ddx5
- Dgcr8
- Dhx15
- Drosha
- Hnrnph1
- Hnrnpm
- Tardbp